Curated chemical-gene interactions, Comparative Toxicogenomics Database
Organism: Rattus norvegicus

The compound binds to protein:
- Ar (PMID 14565775)

Compound: Aldrin (MeSH D000452)
